# SufR regulon

Organism: Microcystis aeruginosa NIES-843
Source: RegPrecise 3
Regulator type: Transcription factor
Regulation mode: repressor
Size: 5 genes in 2 operons
Method: comparative genomics reconstruction; positions are relative to the first gene's start codon

Regulated operons:
- sufR. Sites: TTAAACAACAATAAAGTTGTTTAA at -182 (score 5.9); ATTAACAACAAAGCTGTTGTCAAA at -142 (score 5.7). Genes: sufR (MAE_23100): Iron-sulfur cluster biogenesis regulator SufR in Cyanobacteria.
- sufB-sufC-sufD-sufS. Sites: TTTGACAACAGCTTTGTTGTTAAT at -105 (score 5.1); TTAAACAACTTTATTGTTGTTTAA at -65 (score 5.9). Genes: sufB (MAE_23090): Iron-sulfur assembly protein; sufC (MAE_23080): Iron-sulfur assembly ATPase; sufD (MAE_23070): Iron-sulfur assembly protein; sufS (MAE_23060): Cysteine desulfurase (EC 2.8.1.7).

Biological process: Iron-sulfur cluster biogenesis
Effector: Iron-sulfur cluster redox state
Regulator family: [Other]
Regulator locus tag: MAE_23100
Regulog: SufR - Cyanobacteria
